A pathway in Homo sapiens.

How the pathway is wired:
- Palmitoyl CoA + Serine => 3-ketosphinganine (catalysed by (SPTLC1P1, SPTLC1P2, SPTLC1P3, SPTLC1P4, SPTLC1P5))
- 3-ketosphinganine => Sphinganine (catalysed by KDSR)
- Sphinganine => Sphinganine 1-phosphate (catalysed by (SPHK2, SPHK1, Sphingosine kinase))
- Sphinganine => Dihydroceramide (catalysed by CERS3)
- Sphinganine 1-phosphate => Sphinganine (catalysed by (SPGG1 (SGPP1), SPGG2 (SGPP2)); Rhea 27515)
- Sphinganine 1-phosphate => Hexadecanal + Ethanolamine phosphate (catalysed by SPL1 (SGPL1); Rhea 18594)
- Dihydroceramide => Ceramide (catalysed by (DEGS2, DEGS1, Dihydroceramide desaturase))
- Ceramide => Sphingosine
- Ceramide => Ceramide-1-phosphate (catalysed by CERK)
- Ceramide => Galactosyl-ceramide (catalysed by GalCer synthase (UGT8))
- Ceramide is linked to Ceramide
- Sphingosine => Sphingosine-1-phosphate (catalysed by (SPHK2, SPHK1, Sphingosine kinase))
- Sphingosine-1-phosphate => Hexadecanal (catalysed by SPL1 (SGPL1))
- Sphingosine-1-phosphate => Ethanolamine phosphate (catalysed by SPL1 (SGPL1))
- Sphingosine-1-phosphate => Sphingosine (catalysed by (SPGG1 (SGPP1), SPGG2 (SGPP2)))
- Galactosyl-ceramide is linked to Galactosyl-ceramide
- Galactosyl-ceramide => Sulfatide
- Galactosyl-ceramide => Galactosylceramide
- Ceramide => Sphingomyelin (catalysed by (SGMS2, SGMS1); Rhea 18766)
- Ceramide => Glucosylceramide (catalysed by GlcCer synthase (UGCG))
- Glucosylceramide => Lactosylceramide (catalysed by (B3GALNT1, B3GALT1, B4GALNT1, B4GALT1, GALNTL1 (GALNT16), GALNT1))
- Lactosylceramide => Neutral GSLs
- Lactosylceramide => GM3 (catalysed by SATI)
- Lactosylceramide => GA2 (catalysed by GalNacT)
- GM3 => GD3 (catalysed by SATII)
- GM3 => GM2 (catalysed by GalNacT)
- GD3 => GT3 (catalysed by SATIII (ST6GALNAC3))
- GD3 => GD2 (catalysed by GalNacT)
- GT3 => GT2 (catalysed by GalNacT)
- GT2 => GT1c (catalysed by (B3GALT2, B4GALT2))
- GT1c => GQ1c (catalysed by SATIV)
- GD2 => GD1b (catalysed by (B3GALT2, B4GALT2))
- GD1b => GT1b (catalysed by SATIV)
- GM2 => GM1a (catalysed by (B3GALT2, B4GALT2))
- GM1a => GD1a (catalysed by SATIV)
- GA2 => GA1 (catalysed by (B3GALT2, B4GALT2))
- GA1 => GM1b (catalysed by SATIV)

Members (26): SPHK2, SPHK1, B3GALNT1, SGPL1, SGPP1, SGPP2, SPTLC1P1, SPTLC1P2, SPTLC1P3, SPTLC1P4, SPTLC1P5, KDSR, CERS3, UGT8, CERK, SGMS2, UGCG, B3GALT1, B4GALNT1, B4GALT1, GALNT16, GALNT1, ST6GALNAC3, B3GALT2, B4GALT2, SGMS1

Compounds: Neutral GSLs, GT3, GA2, GD3, GM3, Ethanolamine phosphate, Dihydroceramide, Sphinganine, 3-ketosphinganine, Ceramide, Hexadecanal, Sphinganine 1-phosphate, Sphingosine, Sphingosine-1-phosphate, Galactosyl-ceramide, Ceramide-1-phosphate, Sphingomyelin, Glucosylceramide, Sulfatide, Galactosylceramide, Lactosylceramide, Serine, Palmitoyl CoA, DEGS2, DEGS1, Dihydroceramide desaturase, GM2, GM1a, GD1a, GD2, GD1b, GT1b, GT2, GT1c, GQ1c, GA1, GM1b

Pathway name: Metabolism of sphingolipids in ER and Golgi apparatus
Homo sapiens pathway, WikiPathways WP4142
Classified as: sphingolipid biosynthetic pathway; sphingolipid metabolic pathway; lacto-series glycosphingolipid metabolic pathway; glycosphingolipid metabolic pathway

The metabolism of SphingoLipids (SLs) in the ER and Golgi apparatus. Sphingolipids, or glycosyl-ceramides, are a class of lipids containing a backbone of sphingoid bases, a set of aliphatic amino alcohols that includes sphingosine. These compounds play important roles in signal transmission and cell recognition.

Diagram labels: Endoplasmic reticulum; Translocation from ER to Golgi apparatus; Golgi apparatus; Galactosyltransferase (GalT1)
Notes on components:
- GalNacT: N-acetylgalactosaminetransferase
- Neutral GSLs: neutral glycosphingolip = Any glycosphingolipid containing unsubstituted glycosyl moieties.
- SATI: sialyltransferase SAT1
- GT3: ganglioside GT3
- GA2: ganglioside GA2
- GD3: Ganglioside GD3
- GM3: ganglioside GM3
- SPL1 (SGPL1): Sphingosine-1-phosphate lyase 1
- SPGG1 (SGPP1): sphingosine-1-phosphate phosphatase
- SPGG2 (SGPP2): sphingosine-1-phosphate phosphatase
- SPTLC1P1: serine palmitoyltransferase
- SPTLC1P2: serine palmitoyltransferase
- SPTLC1P3: serine palmitoyltransferase
- SPTLC1P4: serine palmitoyltransferase
- SPTLC1P5: serine palmitoyltransferase
- KDSR: 3-ketodihydrosphingosine reductase
- CERS3: dihydroceramide synthase
- Galactosyl-ceramide: Galactocerebroside
- CERK: Ceramide Kinase
- Galactosylceramide: Gala-serie (=GalCer) GSLs (glycosphingolipids)
- SGMS2: Sphingomyelin synthase 2
- GlcCer synthase (UGCG): glucosylceramide synthase (GCS)
- GALNTL1 (GALNT16): GALNT16 Synonyms:GALNTL1 (uniprot)
- GM2: ganglioside GM2
- GM1a: ganglioside GM1a
- GD1a: ganglioside GD1a
- GD2: ganglioside GD2
- GD1b: ganglioside GD1b
- GT1b: ganglioside GT1b
- GT2: ganglioside GT2
- GT1c: ganglioside GT1c
- GQ1c: ganglioside GQ1c
- GA1: ganglioside GA1
- GM1b: ganglioside GM1b
- SATIV: sialyltransferase SAT4
- SATII: sialyltransferase SAT2
- SATIII (ST6GALNAC3): sialyltransferase SAT3
- B3GALT2: GalTII = galactosyltransferase
- B4GALT2: GalTII = galactosyltransferase
- SGMS1: Sphingomyelin synthase 1
References:
- Lahiri, S. et al. (2007) The metabolism and function of sphingolipids and glycosphingolipids Cellular and Molecular Life Sciences. PMID 17558466